Ortholog: Equine arterivirus serine peptidase
KEGG ortholog K26799
Symbol: Nsp4
EC: 3.4.21.114
